Pathway figure: IBT induced downstream upregulation of the TNFA pathway in human neutrophils
Paper: BTK inhibitor–induced defects in human neutrophil effector activity against Aspergillus fumigatus are restored by TNF-α. Diego A. Vargas-Blanco, et al. JCI Insight. 2024 May 7;9(12). PMC11383172, F2
Text mining of the figure suggests these Homo sapiens genes: LTA, TRADD, TRAF2, TRAF1, TRAF3, TAB1, FADD, ITCH, MLKL, CASP8, CASP10, CASP7, CASP3, IRF1, CCL5, CCL2, CCL20, CSF1, IL18R1, FAS, IL1B, IL6, NOD2, ICAM1, PTGS2, CXCL1, CXCL3, CXCL2, CSF2, JAG1, IL15, LIF, TNFAIP3, SOCS3, SELE, CXCL5, CXCL10

Caption: (A) Volcano plot for DEGs in neutrophils treated with 0.3 μM IBT versus DMSO (4.5h, unstimulated). DEGs based on log2 fold change and Padj < 0.05. FDRs were calculated using the Benjamini-Yekutieli method with 3 biological replicates per condition. Red and blue dots represent upregulated and downregulated genes, respectively. (B) TNF-α KEGG pathway was created for all probed genes for IBT-treated neutrophils versus DMSO. Genes in white boxes are genes not included in the nCounter panel. Numbers in circles represent pathways: (1) MAPK signaling pathway; (2) ubiquitin-mediated proteolysis; (3) NF-κB signaling pathway; and (4) PI3K/Akt signaling pathway
